Reaction: (9Z)-octadecenoyl-CoA + sn-glycerol 3-phosphate = Alpha hs 18 1 + CoA
Not balanced or not checked.
Compounds:
- (9Z)-octadecenoyl-CoA (MNXM1364155; chebi:57387), C39H64N7O17P3S, charge -4, SMILES CCCCCCCC/C=C\CCCCCCCC(=O)SCCNC(=O)CCNC(=O)[C@H](O)C(C)(C)COP(=O)([O-])OP(=O)([O-])OC[C@H]1O[C@@H](N2C=NC3=C2N=CN=C3N)[C@H](O)[C@@H]1OP(=O)([O-])[O-]
- sn-glycerol 3-phosphate (MNXM66; chebi:57597), C3H7O6P, charge -2, SMILES O=P([O-])([O-])OC[C@H](O)CO
- Alpha hs 18 1 (MNXM147028; biggM:alpha_hs_18_1)
- CoA (MNXM727276; chebi:57287), C21H32N7O16P3S, charge -4, SMILES CC(C)(COP(=O)([O-])OP(=O)([O-])OC[C@H]1O[C@@H](N2C=NC3=C2N=CN=C3N)[C@H](O)[C@@H]1OP(=O)([O-])[O-])[C@@H](O)C(=O)NCCC(=O)NCCS

The same reaction in each source database:
- BiGG: Coenzyme A + Alpha hs 18 1[c] = Glycerol 3-phosphate + Octadecenoyl-CoA (n-C18:1CoA)

Names: GPAM hs 18 1

Source identifiers: BiGG GPAM_hs_18_1
MetaNetX MNXR100404
